CPD-18240 (cpd37104) in ModelSEED biochemistry

formula C25H35N2O14PRS, charge -2; SMILES *[NH2+][C@@H](COP(=O)([O-])OCC(C)(C)[C@@H](O)C(=O)NCCC(=O)NCCSC(=O)CC(=O)CC(=O)CC(=O)CC(=O)CC(=O)CC(C)=O)C(*)=O

Synonyms: O-(S-3,5,7,9,11,13-hexaoxotetradecanoylpantetheine-4'-phosphoryl)serine(1-) residue; O-[S-(3,5,7,9,11,13-hexaoxotetradecanoyl)pantetheine-4'-phosphoryl]serine residue; O-{[(3R)-4-{[3-({2-[(3,5,7,9,11,13-hexaoxotetradecanoyl)thio]ethyl}amino)-3-oxopropyl]amino}-3-hydroxy-2,2-dimethyl-4-oxobutoxy]phosphinato}-L-serine residue; a 3,5,7,9,11,13-hexaoxotetradecanoyl-[acp]

MetaCyc CPD-18240; ChEBI 142800

Formed in:
- Acetyl-CoA + 5 H+ + 6 Malonyl-CoA + ACP <=> 7 CoA + 6 CO2 + CPD-18240 (rxn46356)
Consumed in:
- CPD-18240 <=> H2O + CPD-18265 (rxn46378)
- H+ + CPD-18240 <=> H2O + ACP + 2,5,6,8-tetrahydroxy-2-methyl-2H,3H,4H-naphtho[2,3-b]pyran-4-one (rxn46983)